Natural extracts can induce apoptosis through ERS pathway and mitochondrial pathway
Perspectives and controversies regarding the use of natural products for the treatment of lung cancer. Tingting Wen, et al. Cancer Med. 2021 Apr;10(7):2396-2422. PMC7982634, F1

Natural extracts can induce apoptosis through ERS pathway and mitochondrial pathway. In this and below figures, the red thick line arrow indicates that the compound can increase the expression or activity of the corresponding protein, and the thick black line indicates that the compound can reduce the expression of the corresponding protein or inhibit the activity of the protein

Text mining of the figure suggests these Homo sapiens genes: BAX, BID, CASP12, ENDOG, ATF4, CKM
